A KEGG ortholog group

## Functional classification
  KEGG Orthology (KO) > Not Included in Pathway or Brite > Unclassified: metabolism > Enzymes with EC numbers
  Enzymes > 2. Transferases > 2.1  Transferring one-carbon groups > 2.1.3  Carboxy- and carbamoyltransferases > 2.1.3.6  this ortholog

The ortholog described above: putrescine carbamoyltransferase
KEGG ortholog K13252
Symbol: ptcA
EC: 2.1.3.6

## Cross-references
  COG: COG0078
  GO: 0050231

## References
  Roon RJ and Barker HA. Fermentation of agmatine in Streptococcus faecalis: occurrence of putrescine transcarbamoylase. J Bacteriol 109:44-50 (1972) PMID:4621632
